Topoisomerase I Inhibitors
Homo sapiens, Comparative Toxicogenomics Database, MeSH D059004

Effects on cell and tissue processes:
- Topoisomerase I Inhibitors results in increased apoptotic process, in HL-60 Cells (PMID 7858500)
